EC 6.1.1.24, glutamate---tRNAGln ligase (SABIO-RK enzyme)
Other names: L-glutamate:tRNAGlx ligase (AMP-forming); nondiscriminating glutamyl-tRNA synthetase
Class: Ligases > Forming carbon-oxygen bonds > Ligases forming aminoacyl-tRNA and related compounds

Reactions measured:
- ATP + L-Glutamate + tRNA(Gln) <-> Diphosphate + AMP + L-Glutamyl-tRNA(Gln)